7-nitroindazole
Oryctolagus cuniculus, Comparative Toxicogenomics Database, MeSH C080122

7-nitroindazole results in decreased expression of protein:
- PTGS2 (PMID 10894794)

Interactions in context:
- Cyclic GMP inhibits the reaction [7-nitroindazole results in decreased expression of PTGS2 protein] (PMID 10894794)
